KCNA5 (Homo sapiens): relations recorded in PhosphoSitePlus

KCNA5 has its phosphorylation controlled by PRKAA1 [PMID 30279167]; PRKCA [PMID 16466689, 33676894].